# cinnamic acid
Type: synthetic organic

Targets:
1. HCA2 receptor [HCAR2] (agonist, full agonist; pEC50 3.6; human; PMID 19136666)
2. phosphomevalonate kinase [Pmvk] (inhibitor, competitive; pKi 2.4; rat; PMID 226078)